Organism: Homo sapiens

Regulation collected from pathway and interaction resources:
1. MYC (Myc proto-oncogene protein) activates [this gene product] [SPIKE; PMID 17093053]
2. Signalling regulators without a cited paper, each acts on [this gene product]: CDK2 [PhosphoSite, iPTMnet]
3. Phosphorylation at Ser139 by CDK2 [PhosphoSite]
4. Binding partners, no direction known: COPS6 [HPRD, SPIKE; PMID 16169070]; NDUFA4L2 [HPRD, SPIKE; PMID 16169070]; SETDB1 [HPRD, SPIKE; PMID 16169070]; SH3GL3 [HPRD, SPIKE; PMID 16169070, 16713569]; UNC119 [HPRD, SPIKE; PMID 16169070]; ZBTB16 [HPRD, SPIKE; PMID 16169070]

Intercellular roles and location: intracellular

Target: QTRT1
Identifier: Q9BXR0
Protein name: Queuine tRNA-ribosyltransferase catalytic subunit 1